iSynCJ816: Galactolipids metabolism
Organism: Synechocystis sp. PCC 6803
23 reactions and 2 genes.
The model file names no subsystems; reactions are grouped by the subsystem or pathway that their identifiers have in BiGG, VMH, KEGG or MetaCyc, so a group may be only a fragment of its pathway.

1. Phosphatidate phosphatase (n-C18 4)
   H2O + 1,2-dioctadec-6-9-12-15-tetraenoyl-sn-glycerol 3-phosphate -> 1,2-Diacyl-sn-glycerol (dioctadec-6-9-12-15-tetraenoyl, n-C18 4) + Phosphate  (cytosol)
   Genes: SGL_RS14980

2. UDPgalactose 1,2-diacylglycerol 3-beta-D-galactosyltransferase (n-C18 4)
   1,2-Diacyl-sn-glycerol (dioctadec-6-9-12-15-tetraenoyl, n-C18 4) + UDPgalactose -> H+ + 1,2-Diacyl-3-beta-D-galactosyl-sn-glycerol (n-C18 4) + UDP C9H11N2O12P2  (cytosol)
   Genes: SGL_RS09310

3. Digalactosyldiacylglycerol synthase (n-C18 4)
   1,2-Diacyl-3-beta-D-galactosyl-sn-glycerol (n-C18 4) + UDPgalactose -> Digalactosyl-diacylglycerol(n-C18 4) + UDP C9H11N2O12P2  (cytosol)
   Genes: SGL_RS09310

4. Phosphatidate phosphatase (n-C18 1)
   H2O + 1,2-dioctadec-9-enoyl-sn-glycerol 3-phosphate -> 1,2-Diacyl-sn-glycerol (dioctadec-9-enoyl, n-C18 1) + Phosphate  (cytosol)
   Genes: SGL_RS14980

5. UDPgalactose 1,2-diacylglycerol 3-beta-D-galactosyltransferase (n-C18 1)
   1,2-Diacyl-sn-glycerol (dioctadec-9-enoyl, n-C18 1) + UDPgalactose -> H+ + 1,2-Diacyl-3-beta-D-galactosyl-sn-glycerol (n-C18 1) + UDP C9H11N2O12P2  (cytosol)
   Genes: SGL_RS09310

6. Digalactosyldiacylglycerol synthase (n-C18 1)
   1,2-Diacyl-3-beta-D-galactosyl-sn-glycerol (n-C18 1) + UDPgalactose -> Digalactosyl-diacylglycerol(n-C18 1) + UDP C9H11N2O12P2  (cytosol)
   Genes: SGL_RS09310

7. Phosphatidate phosphatase (n-C18 2)
   H2O + 1,2-dioctadec-9-12-dienoyl-sn-glycerol 3-phosphate -> 1,2-Diacyl-sn-glycerol (dioctadec-9-12-dienoyl, n-C18 2) + Phosphate  (cytosol)
   Genes: SGL_RS14980

8. UDPgalactose 1,2-diacylglycerol 3-beta-D-galactosyltransferase (n-C18 2)
   1,2-Diacyl-sn-glycerol (dioctadec-9-12-dienoyl, n-C18 2) + UDPgalactose -> H+ + 1,2-Diacyl-3-beta-D-galactosyl-sn-glycerol (n-C18 2) + UDP C9H11N2O12P2  (cytosol)
   Genes: SGL_RS09310

9. Digalactosyldiacylglycerol synthase (n-C18 2)
   1,2-Diacyl-3-beta-D-galactosyl-sn-glycerol (n-C18 2) + UDPgalactose -> Digalactosyl-diacylglycerol(n-C18 2) + UDP C9H11N2O12P2  (cytosol)
   Genes: SGL_RS09310

10. Phosphatidate phosphatase (n-C18 3)
   H2O + 1,2-dioctadec-6-9-12-trienoyl-sn-glycerol 3-phosphate -> 1,2-Diacyl-sn-glycerol (dioctadec-6-9-12-trienoyl, n-C18 3) + Phosphate  (cytosol)
   Genes: SGL_RS14980

11. UDPgalactose 1,2-diacylglycerol 3-beta-D-galactosyltransferase (n-C18 3)
   1,2-Diacyl-sn-glycerol (dioctadec-6-9-12-trienoyl, n-C18 3) + UDPgalactose -> H+ + 1,2-Diacyl-3-beta-D-galactosyl-sn-glycerol (n-C18 3) + UDP C9H11N2O12P2  (cytosol)
   Genes: SGL_RS09310

12. Digalactosyldiacylglycerol synthase (n-C18 3)
   1,2-Diacyl-3-beta-D-galactosyl-sn-glycerol (n-C18 3) + UDPgalactose -> Digalactosyl-diacylglycerol(n-C18 3) + UDP C9H11N2O12P2  (cytosol)
   Genes: SGL_RS09310

13. Phosphatidate phosphatase (n-C18 3)
   H2O + 1,2-dioctadec-9-12-15-trienoyl-sn-glycerol 3-phosphate -> 1,2-Diacyl-sn-glycerol (dioctadec-9-12-15-trienoyl, n-C18 3) + Phosphate  (cytosol)
   Genes: SGL_RS14980

14. UDPgalactose 1,2-diacylglycerol 3-beta-D-galactosyltransferase (n-C18 3)
   1,2-Diacyl-sn-glycerol (dioctadec-9-12-15-trienoyl, n-C18 3) + UDPgalactose -> H+ + 1,2-Diacyl-3-beta-D-galactosyl-sn-glycerol (n-C18 3) + UDP C9H11N2O12P2  (cytosol)
   Genes: SGL_RS09310

15. Digalactosyldiacylglycerol synthase (n-C18 3)
   1,2-Diacyl-3-beta-D-galactosyl-sn-glycerol (n-C18 3) + UDPgalactose -> Digalactosyl-diacylglycerol(n-C18 3) + UDP C9H11N2O12P2  (cytosol)
   Genes: SGL_RS09310

16. UDPgalactose 1,2-diacylglycerol 3-beta-D-galactosyltransferase (n-C16 0)
   1,2-Diacyl-sn-glycerol (dihexadecanoyl, n-C16:0) + UDPgalactose -> H+ + 1,2-Diacyl-3-beta-D-galactosyl-sn-glycerol (n-C16) + UDP C9H11N2O12P2  (cytosol)
   Genes: SGL_RS09310

17. Digalactosyldiacylglycerol synthase (n-C16 0)
   1,2-Diacyl-3-beta-D-galactosyl-sn-glycerol (n-C16) + UDPgalactose -> Digalactosyl-diacylglycerol(n-C16) + UDP C9H11N2O12P2  (cytosol)
   Genes: SGL_RS09310

18. UDPgalactose 1,2-diacylglycerol 3-beta-D-galactosyltransferase (n-C16 1)
   1,2-Diacyl-sn-glycerol (dihexadec-9-enoyl, n-C16:1) + UDPgalactose -> H+ + 1,2-Diacyl-3-beta-D-galactosyl-sn-glycerol (n-C16 1) + UDP C9H11N2O12P2  (cytosol)
   Genes: SGL_RS09310

19. Digalactosyldiacylglycerol synthase (n-C16 1)
   1,2-Diacyl-3-beta-D-galactosyl-sn-glycerol (n-C16 1) + UDPgalactose -> Digalactosyl-diacylglycerol(n-C16 1) + UDP C9H11N2O12P2  (cytosol)
   Genes: SGL_RS09310

20. UDPgalactose 1,2-diacylglycerol 3-beta-D-galactosyltransferase (n-C18 0)
   1,2-Diacyl-sn-glycerol (dioctadecanoyl, n-C18:0) + UDPgalactose -> H+ + 1,2-Diacyl-3-beta-D-galactosyl-sn-glycerol (n-C18 0) + UDP C9H11N2O12P2  (cytosol)
   Genes: SGL_RS09310

21. Digalactosyldiacylglycerol synthase (n-C18 0)
   1,2-Diacyl-3-beta-D-galactosyl-sn-glycerol (n-C18 0) + UDPgalactose -> Digalactosyl-diacylglycerol(n-C18 0) + UDP C9H11N2O12P2  (cytosol)
   Genes: SGL_RS09310

22. UDPgalactose 1,2-diacylglycerol 3-beta-D-galactosyltransferase (n-C18 1)
   1,2-Diacyl-sn-glycerol (dioctadec-11-enoyl, n-C18:1) + UDPgalactose -> H+ + 1,2-Diacyl-3-beta-D-galactosyl-sn-glycerol (n-C18 1) + UDP C9H11N2O12P2  (cytosol)
   Genes: SGL_RS09310

23. Digalactosyldiacylglycerol synthase (n-C18 1)
   1,2-Diacyl-3-beta-D-galactosyl-sn-glycerol (n-C18 1) + UDPgalactose -> Digalactosyl-diacylglycerol(n-C18 1) + UDP C9H11N2O12P2  (cytosol)
   Genes: SGL_RS09310